Pathway: Citrate cycle (TCA cycle)
KEGG reference pathway map00020
Class: Metabolism > Carbohydrate metabolism

The citrate cycle (TCA cycle, Krebs cycle) is an important aerobic pathway for the final steps of the oxidation of carbohydrates and fatty acids. The cycle starts with acetyl-CoA, the activated form of acetate, derived from glycolysis and pyruvate oxidation for carbohydrates and from beta oxidation of fatty acids. The two-carbon acetyl group in acetyl-CoA is transferred to the four-carbon compound of oxaloacetate to form the six-carbon compound of citrate. In a series of reactions two carbons in citrate are oxidized to CO2 and the reaction pathway supplies NADH for use in the oxidative phosphorylation and other metabolic processes. The pathway also supplies important precursor metabolites including 2-oxoglutarate. At the end of the cycle the remaining four-carbon part is transformed back to oxaloacetate. According to the genome sequence data, many organisms seem to lack genes for the full cycle, but contain genes for specific segments.

[Citrate cycle (TCA cycle, Krebs cycle) (module M00009)]
1) Acetyl-CoA + Oxaloacetate <=> Citrate. Reaction R00351: Citrate + CoA <=> Acetyl-CoA + H2O + Oxaloacetate [EC 2.3.3.1, 2.3.3.16, 2.3.3.3, 2.3.3.5]. Catalysed by citrate synthase (CS, gltA, K01647); 2-methylcitrate synthase (prpC, K01659); citrate (Re)-synthase (K05942); 2-methylcitrate synthase (MCSA, K27797). Genes: human CS; budding yeast CIT2, CIT1, CIT3; Arabidopsis CSY3, ATCS, CSY1, CSY2, CSY5; E. coli gltA, prpC.
2) Citrate <=> Isocitrate. Reaction R01325: Citrate <=> cis-Aconitate + H2O [EC 4.2.1.3]. Catalysed by aconitate hydratase (ACO, K01681); aconitate hydratase 2 / 2-methylisocitrate dehydratase (acnB, K01682); aconitate hydratase A / 2-methylisocitrate dehydratase (acnA, K27802). Genes: human ACO1, ACO2; budding yeast ACO1; Arabidopsis ACO3, ACO2, ACO1; E. coli acnB, acnA. Then: Reaction R01900: Isocitrate <=> cis-Aconitate + H2O [EC 4.2.1.3]. Catalysed by aconitate hydratase (ACO, K01681); aconitate hydratase 2 / 2-methylisocitrate dehydratase (acnB, K01682); aconitate hydratase A / 2-methylisocitrate dehydratase (acnA, K27802). Genes: human ACO1, ACO2; budding yeast ACO1; Arabidopsis ACO3, ACO2, ACO1; E. coli acnB, acnA. Alternatively: Reaction R01324: Citrate <=> Isocitrate [EC 4.2.1.3]. Catalysed by aconitate hydratase (ACO, K01681); aconitate hydratase 2 / 2-methylisocitrate dehydratase (acnB, K01682); aconitate hydratase A / 2-methylisocitrate dehydratase (acnA, K27802). Genes: human ACO1, ACO2; budding yeast ACO1; Arabidopsis ACO3, ACO2, ACO1; E. coli acnB, acnA.
3) Isocitrate => 2-Oxoglutarate. Reaction R01899: Isocitrate + NADP+ <=> Oxalosuccinate + NADPH + H+ [EC 1.1.1.42]. Catalysed by isocitrate dehydrogenase (IDH1, IDH2, K00031). Genes: human IDH1, IDH2; budding yeast IDP1, IDP2, IDP3; Arabidopsis ICDH, cICDH, AT5G14590; E. coli icd. Then: Reaction R00268: Oxalosuccinate <=> 2-Oxoglutarate + CO2 [EC 1.1.1.42]. Catalysed by isocitrate dehydrogenase (IDH1, IDH2, K00031). Genes: human IDH1, IDH2; budding yeast IDP1, IDP2, IDP3; Arabidopsis ICDH, cICDH, AT5G14590; E. coli icd. Alternatively: Reaction R00267: Isocitrate + NADP+ <=> 2-Oxoglutarate + CO2 + NADPH + H+ [EC 1.1.1.42]. Catalysed by isocitrate dehydrogenase (IDH1, IDH2, K00031). Genes: human IDH1, IDH2; budding yeast IDP1, IDP2, IDP3; Arabidopsis ICDH, cICDH, AT5G14590; E. coli icd. Alternatively: Reaction R00709: Isocitrate + NAD+ <=> 2-Oxoglutarate + CO2 + NADH + H+ [EC 1.1.1.286, 1.1.1.41]. Catalysed by isocitrate dehydrogenase (NAD+) (IDH3, K00030); isocitrate--homoisocitrate dehydrogenase (HICDH, K17753). Genes: human IDH3A, IDH3B, IDH3G; budding yeast IDH1, IDH2; Arabidopsis IDH-IV, IDH2, IDH-VI, IDH1, IDH-III, IDH-V.
4) 2-Oxoglutarate + Enzyme N6-(lipoyl)lysine => [Dihydrolipoyllysine-residue succinyltransferase] S-succinyldihydrolipoyllysine. Reaction R00621: 2-Oxoglutarate + Thiamin diphosphate <=> 3-Carboxy-1-hydroxypropyl-ThPP + CO2 [EC 1.2.4.2]. Catalysed by 2-oxoglutarate dehydrogenase E1 component (OGDH, sucA, K00164); multifunctional 2-oxoglutarate metabolism enzyme (kgd, K01616). Genes: human OGDH, OGDHL; budding yeast KGD1; Arabidopsis AT3G55410, AT5G65750; E. coli sucA. Then: Reaction R03316: 3-Carboxy-1-hydroxypropyl-ThPP + Enzyme N6-(lipoyl)lysine <=> [Dihydrolipoyllysine-residue succinyltransferase] S-succinyldihydrolipoyllysine + Thiamin diphosphate [EC 1.2.4.2]. Catalysed by 2-oxoglutarate dehydrogenase E1 component (OGDH, sucA, K00164); multifunctional 2-oxoglutarate metabolism enzyme (kgd, K01616). Genes: human OGDH, OGDHL; budding yeast KGD1; Arabidopsis AT3G55410, AT5G65750; E. coli sucA. Alternatively: Reaction R01700: 2-Oxoglutarate + Enzyme N6-(lipoyl)lysine <=> [Dihydrolipoyllysine-residue succinyltransferase] S-succinyldihydrolipoyllysine + CO2 [EC 1.2.4.2]. Catalysed by 2-oxoglutarate dehydrogenase E1 component (OGDH, sucA, K00164); multifunctional 2-oxoglutarate metabolism enzyme (kgd, K01616). Genes: human OGDH, OGDHL; budding yeast KGD1; Arabidopsis AT3G55410, AT5G65750; E. coli sucA.
5) [Dihydrolipoyllysine-residue succinyltransferase] S-succinyldihydrolipoyllysine <=> Succinyl-CoA + Enzyme N6-(dihydrolipoyl)lysine. Reaction R02570: Succinyl-CoA + Enzyme N6-(dihydrolipoyl)lysine <=> CoA + [Dihydrolipoyllysine-residue succinyltransferase] S-succinyldihydrolipoyllysine [EC 2.3.1.61]. Catalysed by 2-oxoglutarate dehydrogenase E2 component (dihydrolipoamide succinyltransferase) (DLST, sucB, K00658); multifunctional 2-oxoglutarate metabolism enzyme (kgd, K01616). Genes: human DLST; budding yeast KGD2; Arabidopsis AT4G26910, AT5G55070; E. coli sucB.
6) Enzyme N6-(dihydrolipoyl)lysine <=> Enzyme N6-(lipoyl)lysine. Reaction R07618: Enzyme N6-(dihydrolipoyl)lysine + NAD+ <=> Enzyme N6-(lipoyl)lysine + NADH + H+ [EC 1.8.1.4]. Catalysed by dihydrolipoyl dehydrogenase (DLD, lpd, K00382). Genes: human DLD; budding yeast LPD1; Arabidopsis mtLPD1, LPD1, mtLPD2, AT4G16155; E. coli lpd.
  Alternative to steps 4-5: 2-Oxoglutarate <=> Succinyl-CoA. Reaction R01197: 2 Reduced ferredoxin + Succinyl-CoA + CO2 + 2 H+ <=> 2 Oxidized ferredoxin + 2-Oxoglutarate + CoA [EC 1.2.7.11, 1.2.7.3]. Catalysed by 2-oxoglutarate/2-oxoacid ferredoxin oxidoreductase subunit alpha (korA, oorA, K00174); 2-oxoglutarate/2-oxoacid ferredoxin oxidoreductase subunit beta (korB, oorB, K00175); 2-oxoglutarate ferredoxin oxidoreductase subunit delta (korD, oorD, K00176); 2-oxoglutarate ferredoxin oxidoreductase subunit gamma (korC, oorC, K00177).
7) Succinyl-CoA <=> Succinate. Reaction R00405: ATP + Succinate + CoA <=> ADP + Orthophosphate + Succinyl-CoA [EC 6.2.1.5]. Catalysed by succinyl-CoA synthetase alpha subunit (sucD, K01902); succinyl-CoA synthetase beta subunit (sucC, K01903). Genes: E. coli sucD, sucC. Alternatively: Reaction R00432: GTP + Succinate + CoA <=> GDP + Orthophosphate + Succinyl-CoA [EC 6.2.1.4]. Catalysed by succinyl-CoA synthetase alpha subunit (LSC1, K01899); succinyl-CoA synthetase beta subunit (LSC2, K01900). Genes: human SUCLG1, SUCLG2, SUCLA2; budding yeast LSC1, LSC2; Arabidopsis AT5G08300, AT5G23250, AT2G20420. Alternatively: Reaction R00727: ITP + Succinate + CoA <=> IDP + Orthophosphate + Succinyl-CoA [EC 6.2.1.4]. Catalysed by succinyl-CoA synthetase alpha subunit (LSC1, K01899); succinyl-CoA synthetase beta subunit (LSC2, K01900). Genes: human SUCLG1, SUCLG2, SUCLA2; budding yeast LSC1, LSC2; Arabidopsis AT5G08300, AT5G23250, AT2G20420. Alternatively: Reaction R10343: Succinyl-CoA + Acetate <=> Acetyl-CoA + Succinate [EC 2.8.3.18]. Catalysed by succinyl-CoA:acetate CoA-transferase (aarC, cat1, K18118).
8) Succinate <=> Fumarate. Reaction R02164: Quinone + Succinate <=> Hydroquinone + Fumarate [EC 1.3.5.1]. Catalysed by succinate dehydrogenase flavoprotein subunit (frdA, fdrA, K00233); succinate dehydrogenase (ubiquinone) flavoprotein subunit (SDHA, SDH1, K00234); succinate dehydrogenase (ubiquinone) iron-sulfur subunit (SDHB, SDH2, K00235); succinate dehydrogenase (ubiquinone) cytochrome b560 subunit (SDHC, SDH3, K00236); succinate dehydrogenase (ubiquinone) membrane anchor subunit (SDHD, SDH4, K00237); succinate dehydrogenase flavoprotein subunit (sdhA, frdA, K00239); succinate dehydrogenase iron-sulfur subunit (sdhB, frdB, K00240); succinate dehydrogenase cytochrome b subunit (sdhC, frdC, K00241); succinate dehydrogenase membrane anchor subunit (sdhD, frdD, K00242); succinate dehydrogenase flavoprotein subunit (frdA, K00244); succinate dehydrogenase iron-sulfur subunit (frdB, K00245); succinate dehydrogenase subunit C (frdC, K00246); succinate dehydrogenase subunit D (frdD, K00247); succinate dehydrogenase subunit D (sdhD, frdD, K18859); succinate dehydrogenase subunit D (sdhD, frdD, K18860); succinate dehydrogenase (ubiquinone) subunit 4 (SDH4, K25801); succinate dehydrogenase iron-sulfur subunit (frdB, fdrB, K25995); succinate dehydrogenase subunit C (frdC, fdrC, K25996). Genes: human SDHA, SDHB, SDHC, SDHD; budding yeast SDH9, SDH1, SDH2, SDH3, SHH3, SDH4, SHH4; Arabidopsis SDH1-2, SDH1-1, SDH2-1, SDH2-2, SDH2-3, SDH3-2, SDH3-1, SDH4; E. coli sdhA, sdhB, sdhC, sdhD, frdA, frdB, frdC, frdD.
9) Fumarate <=> (S)-Malate. Reaction R01082: (S)-Malate <=> Fumarate + H2O [EC 4.2.1.2]. Catalysed by fumarate hydratase D (fumD, K01675); fumarate hydratase, class I (fumA, fumB, K01676); fumarate hydratase subunit alpha (fumA, K01677); fumarate hydratase subunit beta (fumB, K01678); fumarate hydratase, class II (fumC, FH, K01679); fumarate hydratase E (fumE, K01774). Genes: human FH; budding yeast FUM1; Arabidopsis FUM1, FUM2; E. coli fumD, fumA, fumB, fumC, fumE.
10) (S)-Malate => Oxaloacetate. Reaction R00342: (S)-Malate + NAD+ <=> Oxaloacetate + NADH + H+ [EC 1.1.1.299, 1.1.1.37]. Catalysed by malate dehydrogenase (mdh, K00024); malate dehydrogenase (MDH1, K00025); malate dehydrogenase (MDH2, K00026). Genes: human MDH1, MDH2; budding yeast MDH3, MDH1, MDH2; Arabidopsis c-NAD-MDH1, c-NAD-MDH2, c-NAD-MDH3, mMDH1, PMDH1, mMDH2, MDH, PMDH2; E. coli mdh. Alternatively: Reaction R00361: (S)-Malate + Quinone <=> Oxaloacetate + Hydroquinone [EC 1.1.5.4]. Catalysed by malate dehydrogenase (quinone) (mqo, K00116). Genes: E. coli mqo.

[Pyruvate oxidation, pyruvate => acetyl-CoA (module M00307)]
1) Pyruvate + Thiamin diphosphate => 2-(alpha-Hydroxyethyl)thiamine diphosphate. Reaction R00014: Pyruvate + Thiamin diphosphate <=> 2-(alpha-Hydroxyethyl)thiamine diphosphate + CO2 [EC 1.2.4.1, 2.2.1.6, 4.1.1.1]. Catalysed by pyruvate dehydrogenase E1 component subunit alpha (PDHA, pdhA, K00161); pyruvate dehydrogenase E1 component subunit beta (PDHB, pdhB, K00162); pyruvate dehydrogenase E1 component (aceE, K00163). Genes: human PDHA1, PDHA2, PDHB; budding yeast PDA1, PDB1; Arabidopsis PDH-E1_ALPHA, IAR4, E1_ALPHA, PDH-E1_BETA, AT2G34590, MAB1; E. coli aceE.
2) Reaction R03270: 2-(alpha-Hydroxyethyl)thiamine diphosphate + Enzyme N6-(lipoyl)lysine <=> [Dihydrolipoyllysine-residue acetyltransferase] S-acetyldihydrolipoyllysine + Thiamin diphosphate [EC 1.2.4.1]. Catalysed by pyruvate dehydrogenase E1 component subunit alpha (PDHA, pdhA, K00161); pyruvate dehydrogenase E1 component subunit beta (PDHB, pdhB, K00162); pyruvate dehydrogenase E1 component (aceE, K00163). Genes: human PDHA1, PDHA2, PDHB; budding yeast PDA1, PDB1; Arabidopsis PDH-E1_ALPHA, IAR4, E1_ALPHA, PDH-E1_BETA, AT2G34590, MAB1; E. coli aceE.
3) [Dihydrolipoyllysine-residue acetyltransferase] S-acetyldihydrolipoyllysine <=> Acetyl-CoA + Enzyme N6-(dihydrolipoyl)lysine. Reaction R02569: Acetyl-CoA + Enzyme N6-(dihydrolipoyl)lysine <=> CoA + [Dihydrolipoyllysine-residue acetyltransferase] S-acetyldihydrolipoyllysine [EC 2.3.1.12]. Catalysed by pyruvate dehydrogenase E2 component (dihydrolipoyllysine-residue acetyltransferase) (DLAT, aceF, K00627). Genes: human DLAT; budding yeast LAT1; Arabidopsis EMB3003, AT1G54220, AT3G13930, LTA2, LTA3; E. coli aceF.
  Alternative to steps 1-3: Pyruvate => Acetyl-CoA. Reaction R00209: Pyruvate + CoA + NAD+ <=> Acetyl-CoA + CO2 + NADH + H+ [EC 1.2.1.104]. Catalysed by pyruvate dehydrogenase E1 component subunit alpha (PDHA, pdhA, K00161); pyruvate dehydrogenase E1 component subunit beta (PDHB, pdhB, K00162); pyruvate dehydrogenase E1 component (aceE, K00163); dihydrolipoyl dehydrogenase (DLD, lpd, K00382); pyruvate dehydrogenase E2 component (dihydrolipoyllysine-residue acetyltransferase) (DLAT, aceF, K00627). Genes: human PDHA1, PDHA2, PDHB, DLD, DLAT; budding yeast PDA1, PDB1, LPD1, LAT1; Arabidopsis PDH-E1_ALPHA, IAR4, E1_ALPHA, PDH-E1_BETA, AT2G34590, MAB1, mtLPD1, LPD1, mtLPD2, AT4G16155, EMB3003, AT1G54220, AT3G13930, LTA2, LTA3; E. coli aceE, lpd, aceF. Alternatively: Reaction R01196: 2 Reduced ferredoxin + Acetyl-CoA + CO2 + 2 H+ <=> 2 Oxidized ferredoxin + Pyruvate + CoA [EC 1.2.7.1, 1.2.7.11]. Catalysed by pyruvate ferredoxin oxidoreductase alpha subunit (porA, K00169); pyruvate ferredoxin oxidoreductase beta subunit (porB, K00170); pyruvate ferredoxin oxidoreductase delta subunit (porD, K00171); pyruvate ferredoxin oxidoreductase gamma subunit (porC, porG, K00172); 2-oxoglutarate/2-oxoacid ferredoxin oxidoreductase subunit alpha (korA, oorA, K00174); 2-oxoglutarate/2-oxoacid ferredoxin oxidoreductase subunit beta (korB, oorB, K00175); 2-oxoisovalerate/pyruvate ferredoxin oxidoreductase gamma subunit (vorG, porG, K00189); pyruvate-ferredoxin/flavodoxin oxidoreductase (por, nifJ, K03737). Genes: E. coli ydbK. Alternatively: Reaction R10866: Pyruvate + CoA + Oxidized flavodoxin <=> Acetyl-CoA + CO2 + Reduced flavodoxin [EC 1.2.8.1, 1.2.7.-]. Catalysed by pyruvate-ferredoxin/flavodoxin oxidoreductase (por, nifJ, K03737); pyruvate synthase (flavodoxin) subunit A (porA, K28726); pyruvate synthase (flavodoxin) subunit B (porB, K28727); pyruvate synthase (flavodoxin) subunit C (porC, K28728); pyruvate synthase (flavodoxin) subunit D (porD, K28729). Genes: E. coli ydbK. Alternatively: Reaction R00210: Pyruvate + CoA + NADP+ <=> Acetyl-CoA + CO2 + NADPH + H+ [EC 1.2.1.51]. Enzyme: pyruvate dehydrogenase (NADP+).
4) Enzyme N6-(dihydrolipoyl)lysine <=> Enzyme N6-(lipoyl)lysine. Reaction R07618 (DLD), as in step 6 of module M00009.

[Further reactions]
  Acetyl-CoA + Oxaloacetate <=> Citrate. Reaction R00352: ATP + Citrate + CoA <=> ADP + Orthophosphate + Acetyl-CoA + Oxaloacetate [EC 2.3.3.8]. Catalysed by ATP citrate (pro-S)-lyase (ACLY, K01648); ATP-citrate lyase alpha-subunit (aclA, K15230); ATP-citrate lyase beta-subunit (aclB, K15231). Genes: human ACLY; Arabidopsis ACLA-3, ACLA-1, ACLA-2, ACLB-1, ACLB-2.
  Oxaloacetate => Phosphoenolpyruvate. Reaction R00341: ATP + Oxaloacetate <=> ADP + Phosphoenolpyruvate + CO2 [EC 4.1.1.49]. Catalysed by phosphoenolpyruvate carboxykinase (ATP) (pckA, K01610). Genes: budding yeast PCK1; Arabidopsis PCK1, PCK2; E. coli pck.
  Oxaloacetate => Phosphoenolpyruvate. Reaction R00431: GTP + Oxaloacetate <=> GDP + Phosphoenolpyruvate + CO2 [EC 4.1.1.32]. Catalysed by phosphoenolpyruvate carboxykinase (GTP) (pckA, PCK, K01596). Genes: human PCK1, PCK2.
  Oxaloacetate => Phosphoenolpyruvate. Reaction R00726: ITP + Oxaloacetate <=> IDP + Phosphoenolpyruvate + CO2 [EC 4.1.1.32]. Catalysed by phosphoenolpyruvate carboxykinase (GTP) (pckA, PCK, K01596). Genes: human PCK1, PCK2.
  Fumarate <=> Succinate. Reaction R13137: Succinate + 2 Ferricytochrome c <=> Fumarate + 2 Ferrocytochrome c [EC 1.3.2.4]. Catalysed by fumarate reductase (cytochrome) (fccA, fcc3, K26318).
  Pyruvate => Oxaloacetate. Reaction R00344: ATP + Pyruvate + HCO3- <=> ADP + Orthophosphate + Oxaloacetate [EC 6.4.1.1]. Catalysed by pyruvate carboxylase (PC, pyc, K01958); pyruvate carboxylase subunit A (pycA, K01959); pyruvate carboxylase subunit B (pycB, K01960). Genes: human PC; budding yeast PYC2, PYC1.

[Modules]
  Citrate cycle, first carbon oxidation, oxaloacetate => 2-oxoglutarate (M00010)
  Citrate cycle, second carbon oxidation, 2-oxoglutarate => oxaloacetate (M00011)
  Gluconeogenesis, oxaloacetate => fructose-6P (M00003)
  Citrate cycle (TCA cycle, Krebs cycle) (M00009)
  Methylaspartate cycle (M00740)
  Pyruvate oxidation, pyruvate => acetyl-CoA (M00307)
  Methylcitrate cycle (M00982)

[Network elements (human)]
  Pyruvate oxidation (N01603)
  Citrate cycle, first carbon oxidation (N01604)
  Gluconeogenesis (N01605)
  Citrate cycle, second carbon oxidation 1 (N01609)
  Dihydrolipoamide dehydrogenase (N01616)
  Citrate cycle, second carbon oxidation 2 (N01617)

[Related pathways]
  Glycolysis / Gluconeogenesis (map00010)
  Ascorbate and aldarate metabolism (map00053)
  Fatty acid biosynthesis (map00061)
  Fatty acid elongation (map00062)
  Fatty acid degradation (map00071)
  Oxidative phosphorylation (map00190)
  Arginine biosynthesis (map00220)
  Alanine, aspartate and glutamate metabolism (map00250)
  Valine, leucine and isoleucine degradation (map00280)
  Tyrosine metabolism (map00350)
  D-Amino acid metabolism (map00470)
  Glyoxylate and dicarboxylate metabolism (map00630)

[Cross-references]
  GO: 0006099

[References]
  Nishizuka Y (ed). [Metabolic Maps] (In Japanese) Tokyo Kagaku Dojin (1980)
  Nishizuka Y et al. [Cellular Functions and Metabolic Maps] (In Japanese) Tokyo Kagaku Dojin (1997)
  Michal G. Biochemical Pathways Wiley (1999)
